# Copper amine oxidase (gene ABP1, UniProt Q3MHQ1, BMDBP00098)

Organism: Bos taurus
Type: enzyme
General function: Secondary metabolites biosynthesis, transport and catabolism

## Associated metabolites
Copper; Quinone